Relations of Homo sapiens LINC01924 in Comparative Toxicogenomics Database, through Pathway Commons

LINC01924 is affected by aflatoxin B1 [PMID 30157460]; formaldehyde [PMID 27905399].